XAV939
Danio rerio, Comparative Toxicogenomics Database, MeSH C544261

XAV939 results in increased expression of mRNA:
- ahr2, cyp1a, rspo3 (PMID 25711857)

XAV939 results in decreased expression of mRNA:
- axin2 (PMID 25711857)

Interactions in context:
- AHR2 protein affects the reaction [[6-formylindolo(3,2-b)carbazole co-treated with XAV939] results in increased expression of CYP1A mRNA] (PMID 25711857)
- AHR2 protein affects the reaction [XAV939 results in increased expression of CYP1A mRNA] (PMID 25711857)
- AHR2 protein affects the susceptibility to XAV939 (PMID 25711857)
- [3,4,5,3',4'-pentachlorobiphenyl co-treated with XAV939] results in increased expression of AXIN2 mRNA (PMID 25711857)
- [XAV939 co-treated with 6-formylindolo(3,2-b)carbazole] results in increased expression of AXIN2 mRNA (PMID 25711857)
- [3,4,5,3',4'-pentachlorobiphenyl co-treated with XAV939] results in increased expression of CYP1A mRNA (PMID 25711857)
- [6-formylindolo(3,2-b)carbazole co-treated with XAV939] results in increased expression of CYP1A mRNA (PMID 25711857)
- [XAV939 co-treated with 3,4,5,3',4'-pentachlorobiphenyl] results in increased expression of RSPO3 mRNA (PMID 25711857)
